ATOX1
Organism: Homo sapiens

Complexes listed under this subunit:
1. ATOX1 x2 [PDB; PDB:5f0w, PDB:7zc3, PDB:1fee, PDB:1fe0, PDB:1fe4, PDB:4qot, PDB:4yea, PDB:3iwx]